DTTP biosynthesis in Saimiriine herpesvirus 2 (strain 11) (SaHV-2) (Herpesvirus saimiri)

Class: Pyrimidine metabolism

Member: Thymidylate synthase, gene 70, UniProt P06854, EC 2.1.1.45
  dUMP + (6R)-5,10-methylene-5,6,7,8-tetrahydrofolate = 7,8-dihydrofolate + dTMP [RHEA:12104]
